MNXR181731: aldehyde dehydrogenase [NAD(P)+]

Reaction: (11Z)-eicosenoate + NADPH = Eicosanal + NADP(+) + H2O
Not balanced or not checked.
Compounds:
- (11Z)-eicosenoate (MNXM1107952; chebi:32426), C20H37O2, charge -1, SMILES CCCCCCCC/C=C\CCCCCCCCCC(=O)[O-]
- NADPH (MNXM738702; chebi:57783), C21H26N7O17P3, charge -4, SMILES NC(=O)C1=CN([C@@H]2O[C@H](COP(=O)([O-])OP(=O)([O-])OC[C@H]3O[C@@H](N4C=NC5=C4N=CN=C5N)[C@H](OP(=O)([O-])[O-])[C@@H]3O)[C@@H](O)[C@H]2O)C=CC1
- Eicosanal (MNXM51868; chebi:196292), C20H40O, charge 0, SMILES CCCCCCCCCCCCCCCCCCCC=O
- NADP(+) (MNXM5; chebi:58349), C21H25N7O17P3, charge -3, SMILES NC(=O)C1=CC=C[N+]([C@@H]2O[C@H](COP(=O)([O-])OP(=O)([O-])OC[C@H]3O[C@@H](N4C=NC5=C4N=CN=C5N)[C@H](OP(=O)([O-])[O-])[C@@H]3O)[C@@H](O)[C@H]2O)=C1
- H2O (WATER; mnx:WATER), H2O, charge 0, SMILES [H]O[H]
EC numbers: 1.2.1.5 (aldehyde dehydrogenase [NAD(P)(+)])

The same reaction in each source database:
- ModelSEED rxn36414 (aldehyde dehydrogenase [NAD(P)+]; ALDEHYDE-DEHYDROGENASE-NADORNOP+-RXN.c.metaexp.CPD-12189_CPD-7882_NADP_NADPH; ALDH; aldehyde:NAD(P)+ oxidoreductase): H2O + NADP + eicosanal = NADPH + 4 H+ + Icosenoic acid
